Organism: Mammalia
Source: CORUM
Cell line: brain extracts, infected Sf9 cells
Purification: molecular sieving; cosedimentation through density gradients; coimmunoprecipitation
Reference: PMID 11553796

Subunits (2):
- WASL: Neural Wiskott-Aldrich syndrome protein
- Wipf3: WAS/WASL-interacting protein family member 3

Complex: Cr16-N-WASP complex
CR16 and N-WASP colocalize significantly in the cell body, axons, and growth cones, including many of the filopodial tips as shownn in rat embryonic hippocampal neurons. Only CR16+Ex7 and notCR16-Ex7 has the ability to bind N-WASP. Since Cr16 from rat was used in additional experiments, in vitro by pull-down assay, coexpression in insect cells, and in vivo by double-staining immunof luorescence microscopy in primary hippocampal neurons, the corresponding protein was used..
Synonyms: Cr16-WASL complex
Functions: growth cone
